Organism: Homo sapiens
Source: PhosphoSitePlus regulatory sites

Modified sites with a known effect (2):
- K141 monomethylation: YGFYDECkRRYNIKL | function: molecular association, regulation | process: autophagy, inhibited | protein binding: TFEB (disrupted) | note: disrupts holoenzyme assembly and subsequent TFEB activation, promotes NPC senescence and IDD progression | PMID 37605006
- T320 phosphorylation: NPGGRPItPPRNSAK | function: enzymatic activity, inhibited; activity, inhibited; phosphorylation | process: cell cycle regulation; cell differentiation, altered; cytoskeletal reorganization | note: inhibits MAP4 phosphorylation | PMID 12202491; 17202132; 21996745; 35081344

Protein: PPP1CA (protein phosphatase 1 catalytic subunit alpha)
Protein type: EC 3.1.3.16; Nucleolus; PHOSPHATASE; Protein phosphatase, Ser/Thr (non-receptor)
UniProt: P62136
